Pathway figure: Flavanone biosynthetic pathway in plants
Paper: Production of Plant-Specific Flavanones by Escherichia coli Containing an Artificial Gene Cluster. Eui Il Hwang, et al. Appl Environ Microbiol. 2003 May;69(5):2699-2706. PMC154558, F1

Caption: Flavanone biosynthetic pathway in plants. The dashed arrows represent the expected flavanone biosynthetic pathway in E. coli containing the artificial gene cluster including PAL, 4CL, and CHS. TAL, tyrosine ammonia-lyase; CHI, chalcone isomerase.
